C14orf93 (Homo sapiens): relations recorded in Comparative Toxicogenomics Database

C14orf93 is affected by FR900359 [PMID 37730182].